LacI family transcriptional regulator, repressor for deo operon, udp, cdd, tsx, nupC, and nupG
KEGG ortholog K05499
Symbol: cytR

Functional classification:
  KEGG Orthology (KO) > Brite Hierarchies > Protein families: genetic information processing > Transcription factors
  Transcription factors > Prokaryotic type > Helix-turn-helix > LacI family

Genes in model organisms:
  Escherichia coli K-12 MG1655: cytR

Cross-references:
  COG: COG1609
